Pathway: N(7)-methylguanine-tRNA biosynthesis
Organism: Mycobacterium tuberculosis (strain ATCC 25177 / H37Ra)

Class: tRNA modification

Member: tRNA (guanine-N(7)-)-methyltransferase, gene trmB (MRA_0216), UniProt A5TYT3, EC 2.1.1.33
  guanosine(46) in tRNA + S-adenosyl-L-methionine = N(7)-methylguanosine(46) in tRNA + S-adenosyl-L-homocysteine [RHEA:42708]
  Function: Catalyzes the formation of N(7)-methylguanine at position 46 (m7G46) in tRNA.
  Evidence for the pathway: by sequence model
